4-(4-hydroxyphenyl)-2-oxobutanoate (cpd33961) in ModelSEED biochemistry

formula C10H9O4, charge -1, mass 193.179; SMILES O=C([O-])C(=O)CCc1ccc(O)cc1; InChIKey OZEGCCCPLQVTEE-UHFFFAOYSA-M

Synonyms: 4-(4-hydroxyphenyl)-2-oxobutanoic acid

MetaCyc CPD-17728

Formed in:
- NAD + 3-(4-hydroxybenzyl)-malate <=> NADH + CO2 + 4-(4-hydroxyphenyl)-2-oxobutanoate (rxn42664)
Consumed in:
- alpha-Amino acid + 4-(4-hydroxyphenyl)-2-oxobutanoate <=> 2-Oxo acid + L-Homotyrosine (rxn48453)